MNXR144691: palmitoyl-UDP-glucosyltransferase (triglucosyl)

Reaction: UDP (MNXM1102128) + Triglucosyl-1,2 dipalmitoylglycerol (MNXM9179) = UDP-alpha-D-glucose (MNXM1364019) + Diglucosyl-1,2 dipalmitoylglycerol (MNXM6247)
Not balanced or not checked.

The same reaction in each source database:
- ModelSEED rxn10244 (palmitoyl-UDP-glucosyltransferase (triglucosyl)): UDP-glucose + Diglucosyl-1,2 dipalmitoylglycerol = UDP + Triglucosyl-1,2 dipalmitoylglycerol
